Histidine metabolism in Escherichia coli DH5[alpha]
Subsystem of iEC1368_DH5a, a genome-scale metabolic model of Escherichia coli DH5[alpha]. It holds 10 reactions and 9 genes.
The model file names no subsystems; reactions are grouped by the subsystem or pathway that their identifiers have in BiGG, VMH, KEGG or MetaCyc, so a group may be only a fragment of its pathway.

1. Phosphoribosylpyrophosphate synthetase, EC 2.7.6.1
   ATP + Alpha-D-Ribose 5-phosphate ⇌ AMP + H+ + 5-Phospho-alpha-D-ribose 1-diphosphate  (cytosol)
   Genes: Prs

2. ATP phosphoribosyltransferase, EC 2.4.2.17
   ATP + 5-Phospho-alpha-D-ribose 1-diphosphate → Diphosphate + 1-(5-Phosphoribosyl)-ATP  (cytosol)
   Genes: HisG

3. Phosphoribosyl-ATP pyrophosphatase, EC 3.6.1.31
   H2O + 1-(5-Phosphoribosyl)-ATP → H+ + Diphosphate + 1-(5-Phosphoribosyl)-AMP  (cytosol)
   Genes: HisI

4. Phosphoribosyl-AMP cyclohydrolase, EC 3.5.4.19
   H2O + 1-(5-Phosphoribosyl)-AMP → 1-(5-Phosphoribosyl)-5-[(5-phosphoribosylamino)methylideneamino]imidazole-4-carboxamide  (cytosol)
   Genes: HisI

5. 1-(5-phosphoribosyl)-5-[(5-phosphoribosylamino)methylideneamino)imidazole-4-carboxamide isomerase, EC 5.3.1.16
   1-(5-Phosphoribosyl)-5-[(5-phosphoribosylamino)methylideneamino]imidazole-4-carboxamide ⇌ 5-[(5-phospho-1-deoxyribulos-1-ylamino)methylideneamino]-1-(5-phosphoribosyl)imidazole-4-carboxamide  (cytosol)
   Genes: HisA

6. Imidazole-glycerol-3-phosphate synthase, EC 4.1.3.-, 2.4.2.-
   L-Glutamine + 5-[(5-phospho-1-deoxyribulos-1-ylamino)methylideneamino]-1-(5-phosphoribosyl)imidazole-4-carboxamide → 5-Amino-1-(5-Phospho-D-ribosyl)imidazole-4-carboxamide + D-erythro-1-(Imidazol-4-yl)glycerol 3-phosphate + L-Glutamate + H+  (cytosol)
   Genes: HisH and HisF

7. Imidazoleglycerol-phosphate dehydratase, EC 4.2.1.19
   D-erythro-1-(Imidazol-4-yl)glycerol 3-phosphate → H2O + 3-(Imidazol-4-yl)-2-oxopropyl phosphate  (cytosol)
   Genes: HisB

8. Histidinol-phosphate transaminase, EC 2.6.1.9
   L-Glutamate + 3-(Imidazol-4-yl)-2-oxopropyl phosphate → 2-Oxoglutarate + L-Histidinol phosphate  (cytosol)
   Genes: HisC

9. Histidinol-phosphatase, EC 3.1.3.15
   H2O + L-Histidinol phosphate → L-Histidinol + Phosphate  (cytosol)
   Genes: HisB

10. Histidinol dehydrogenase, EC 1.1.1.23
   H2O + L-Histidinol + 2 NAD+ → 3 H+ + L-Histidine + 2 NADH  (cytosol)
   Genes: HisD